EC 3.4.11.18: methionyl aminopeptidase (BRENDA) (part 4 of 13)
Reaction: release of N-terminal amino acids, preferentially methionine, from peptides and arylamides
IC50 in Homo sapiens: 0.0347 mM for 5-fluoro-2-(pyridin-2-yl)-1H-benzimidazole (pH not specified in the publication, temperature not specified in the publication) [Altmeyer 2010]; 0.0348 mM for quinolin-8-yl benzoate (pH not specified in the publication, temperature not specified in the publication) [Altmeyer 2010]; 0.0355 mM for 5-methyl-2-(1,3-thiazol-4-yl)-1H-benzimidazole (pH not specified in the publication, temperature not specified in the publication) [Altmeyer 2010]; 0.0364 mM for 8-(pyridin-2-yl)-7H-purine (pH not specified in the publication, temperature not specified in the publication) [Altmeyer 2010]; 0.0373 mM for 2-(pyridin-2-yl)-1H-benzimidazole-5-carbonitrile (pH not specified in the publication, temperature not specified in the publication) [Altmeyer 2010]; 0.0384 mM for 5-fluoro-2-(1,3-thiazol-4-yl)-1H-benzimidazole (pH not specified in the publication, temperature not specified in the publication) [Altmeyer 2010]; 0.0388 mM for 5,6-dimethyl-2-(1,3-thiazol-4-yl)-1H-benzimidazole (pH not specified in the publication, temperature not specified in the publication) [Altmeyer 2010]; 0.0398 mM for N-(quinolin-8-yl)benzenesulfonamide (pH not specified in the publication, temperature not specified in the publication) [Altmeyer 2010]; 0.0398 mM for 2-(1,3-thiazol-2-yl)-1H-imidazo[4,5-b]pyridine (pH not specified in the publication, temperature not specified in the publication) [Altmeyer 2010]; 0.0401 mM for 2-(pyridin-2-yl)-1H-imidazo[4,5-b]pyrazine (pH not specified in the publication, temperature not specified in the publication) [Altmeyer 2010]; 0.0406 mM for 5-methyl-2-(1,3-thiazol-4-yl)-1H-benzimidazole (pH not specified in the publication, temperature not specified in the publication) [Altmeyer 2010]; 0.041 mM for phenyl[2-(1,3-thiazol-4-yl)-1H-benzimidazol-5-yl]methanone (pH not specified in the publication, temperature not specified in the publication) [Altmeyer 2010]; 0.0412 mM for quinolin-8-yl benzenesulfonate (pH not specified in the publication, temperature not specified in the publication) [Altmeyer 2010]; 0.0417 mM for quinolin-8-yl benzenesulfonate (pH not specified in the publication, temperature not specified in the publication) [Altmeyer 2010]; 0.0428 mM for quinolin-8-yl benzoate (pH not specified in the publication, temperature not specified in the publication) [Altmeyer 2010]; 0.0441 mM for 5-tert-butyl-2-(pyridin-2-yl)-1H-benzimidazole (pH not specified in the publication, temperature not specified in the publication) [Altmeyer 2010]
IC50 in Homo sapiens: 0.0447 mM for thiabendazole (pH not specified in the publication, temperature not specified in the publication) [Altmeyer 2010]; 0.0449 mM for N-(quinolin-8-yl)benzenesulfonamide (pH not specified in the publication, temperature not specified in the publication) [Altmeyer 2010]; 0.0458 mM for 5-fluoro-2-(1,3-thiazol-4-yl)-1H-benzimidazole (pH not specified in the publication, temperature not specified in the publication) [Altmeyer 2010]; 0.047 mM for 5-chloro-2-(1,3-thiazol-4-yl)-1H-benzimidazole (pH not specified in the publication, temperature not specified in the publication) [Altmeyer 2010]; 0.0478 mM for thiabendazole (pH not specified in the publication, temperature not specified in the publication) [Altmeyer 2010]; 0.0484 mM for 2-(pyridin-2-yl)-1H-imidazo[4,5-b]pyrazine (pH not specified in the publication, temperature not specified in the publication) [Altmeyer 2010]; 0.0485 mM for 5-nitro-2-(1,3-thiazol-4-yl)-1H-benzimidazole (pH not specified in the publication, temperature not specified in the publication) [Altmeyer 2010]; 0.0488 mM for 5-chloro-2-(pyridin-2-yl)-1H-benzimidazole (pH not specified in the publication, temperature not specified in the publication) [Altmeyer 2010]; 0.00093 mM for 3-(2,3-dihydrobenzo[b][1,4]dioxin-6-yl)-5-(2-fluorobenzylthio)-4-phenyl-4H-1,2,4-triazole (pH not specified in the publication, temperature not specified in the publication) [Hou 2011]; 0.00105 mM for TNP-470 (pH not specified in the publication, temperature not specified in the publication) [Hou 2011]; 0.00184 mM for 3-(2-chlorobenzylthio)-5-(2,3-dihydrobenzo[b][1,4]dioxin-6-yl)-4-phenyl-4H-1,2,4-triazole (pH not specified in the publication, temperature not specified in the publication) [Hou 2011]; 0.00192 mM for 3-(3-chlorobenzylthio)-5-(2,3-dihydrobenzo[b][1,4]dioxin-6-yl)-4-phenyl-4H-1,2,4-triazole (pH not specified in the publication, temperature not specified in the publication) [Hou 2011]; 0.00224 mM for 3-(2,3-dihydrobenzo[b][1,4]dioxin-6-yl)-5-(4-fluorobenzylthio)-4-phenyl-4H-1,2,4-triazole (pH not specified in the publication, temperature not specified in the publication) [Hou 2011]; 0.00345 mM for 3-(4-chlorobenzylthio)-5-(2,3-dihydrobenzo[b][1,4]dioxin-6-yl)-4-phenyl-4H-1,2,4-triazole (pH not specified in the publication, temperature not specified in the publication) [Hou 2011]; 0.00395 mM for 3-(2,4-difluorobenzylthio)-5-(2,3-dihydrobenzo[b][1,4]dioxin-6-yl)-4-phenyl-4H-1,2,4-triazole (pH not specified in the publication, temperature not specified in the publication) [Hou 2011]
IC50 in Homo sapiens: 0.0048 mM for 3-(2,6-difluorobenzylthio)-5-(2,3-dihydrobenzo[b][1,4]dioxin-6-yl)-4-phenyl-4H-1,2,4-triazole (pH not specified in the publication, temperature not specified in the publication) [Hou 2011]; 0.00537 mM for 3-(2-bromobenzylthio)-5-(2,3-dihydrobenzo[b][1,4]dioxin-6-yl)-4-phenyl-4H-1,2,4-triazole (pH not specified in the publication, temperature not specified in the publication) [Hou 2011]; 0.00591 mM for 3-(3-bromobenzylthio)-5-(2,3-dihydrobenzo[b][1,4]dioxin-6-yl)-4-phenyl-4H-1,2,4-triazole (pH not specified in the publication, temperature not specified in the publication) [Hou 2011]; 0.00601 mM for 3-(benzylthio)-5-(2,3-dihydrobenzo[b][1,4]dioxin-6-yl)-4-phenyl-4H-1,2,4-triazole (pH not specified in the publication, temperature not specified in the publication) [Hou 2011]; 0.00729 mM for 3-(4-bromobenzylthio)-5-(2,3-dihydrobenzo[b][1,4]dioxin-6-yl)-4-phenyl-4H-1,2,4-triazole (pH not specified in the publication, temperature not specified in the publication) [Hou 2011]; 0.01178 mM for 3-(2,3-dihydro-1,4-benzodioxin-6-yl)-5-{[(2-nitrophenyl)methyl]sulfanyl}-4-phenyl-4H-1,2,4-triazole (pH not specified in the publication, temperature not specified in the publication) [Hou 2011]; 0.01239 mM for 3-(2,3-dihydrobenzo[b][1,4]dioxin-6-yl)-5-(4-nitrobenzylthio)-4-phenyl-4H-1,2,4-triazole (pH not specified in the publication, temperature not specified in the publication) [Hou 2011]; 0.01766 mM for 3-(2,3-dihydrobenzo[b][1,4]dioxin-6-yl)-5-(2-methylbenzylthio)-4-phenyl-4H-1,2,4-triazole (pH not specified in the publication, temperature not specified in the publication) [Hou 2011]; 0.03071 mM for 3-(2,3-dihydrobenzo[b][1,4]dioxin-6-yl)-5-(3-methoxybenzylthio)-4-phenyl-4H-1,2,4-triazole (pH not specified in the publication, temperature not specified in the publication) [Hou 2011]; 0.000063 mM for 5-chloro-2-(5-chloropyridin-2-yl)-N-(2,4-diphenylbutyl)-6-methylpyrimidin-4-amine (22°C, pH not specified in the publication) [Zhang 2013]; 0.000093 mM for N-((R)-2-(5-chloro-2-(5-chloropyridin-2-yl)-6-methylpyrimidin-4-ylamino)-1-phenylethyl)-3-phenylpropanamide (22°C, pH not specified in the publication) [Zhang 2013]; 0.0002 mM for 5-chloro-2-(5-chloropyridin-2-yl)-6-methyl-N-((R)-2-phenyl-2-(4-phenylbutylamino)ethyl)pyrimidin-4-amine (22°C, pH not specified in the publication) [Zhang 2013]
KM in Homo sapiens: Km-values of truncated enzsme [Yang 2001]; 0.12 mM for Met-7-amido-4-methylcoumarin (pH 7.5, 30°C, in presence of 0.01 mM CoCl2) [Yang 2001]; 0.34 mM for Met-Gly-Met-Met (pH 7.5, 30°C) [Yang 2001]; 0.38 mM for Met-Ala-Ser (pH 7.5, 30°C) [Yang 2001]; 0.67 mM for Met-4-nitroanilide (pH 7.5, 30°C) [Yang 2001]; 0.85 mM for Met-Ser (pH 7.5, 30°C) [Yang 2001]; 1.2 mM for Met-Val (pH 7.5, 30°C) [Yang 2001]; 1.3 mM for Met-Thr (pH 7.5, 30°C) [Yang 2001]; 2 mM for Nle-4-nitroanilide (pH 7.5, 30°C) [Yang 2001]; 2.8 mM for Met-Pro (pH 7.5, 30°C) [Yang 2001]; 1.28 mM for L-Met-PSI[C(O)S]Gly-L-Phe (N-terminally truncated mutant, lacking 66 amino acids, pH 7.0, 22°C) [Li 2004a]; 1.88 mM for L-Met-PSI[C(O)S]Gly-L-Phe (wild-type, pH 7.0, 22°C) [Li 2004a]; 8.81 mM for L-Met-PSI[C(O)S]Gly-L-Phe (N-terminally truncated mutant lacking 135 amino acids, pH 7.0, 22°C) [Li 2004a]; 0.74 mM for L-Met-L-Pro-4-nitroanilide (wild-type, pH 7.5, 22°C) [Addlagatta 2005a]; 1.8 mM for L-Met-L-Pro-4-nitroanilide (truncated mutant lacking N-terminal 89 amino acids, pH 7.5, 22°C) [Addlagatta 2005a]; 0.576 mM for Met-Pro-p-nitroanilide (in 40 mM HEPES, pH 8.0, and 100 mM NaCl, at 23°C) [Hu 2007b]; 2.08 mM for Met-Ala-Ser (pH 8.5, 37°C) [Alvarado 2009]; 0.386 mM for L-methionine 4-nitroanilide (wild-type, pH not specified in the publication, temperature not specified in the publication) [Arya 2015]; 0.4019 mM for L-methionine 4-nitroanilide (mutant F309M, pH not specified in the publication, temperature not specified in the publication) [Arya 2015]
kcat in Homo sapiens: turnover-numbers of truncated enzyme [Yang 2001]; 0.00617 s-1 for Met-Ser (pH 7.5, 30°C) [Yang 2001]; 0.01 s-1 for Met-Thr (pH 7.5, 30°C) [Yang 2001]; 0.0133 s-1 for Met-Val (pH 7.5, 30°C) [Yang 2001]; 0.0633 s-1 for Met-7-amido-4-methylcoumarin (pH 7.5, 30°C, in presence of 0.01 mM CoCl2) [Yang 2001]; 0.0733 s-1 for Nle-4-nitroanilide (pH 7.5, 30°C) [Yang 2001]; 0.13 s-1 for Met-Pro (pH 7.5, 30°C) [Yang 2001]; 0.158 s-1 for Met-4-nitroanilide (pH 7.5, 30°C) [Yang 2001]; 2.83 s-1 for Met-Gly-Met-Met (pH 7.5, 30°C) [Yang 2001]; 3.5 s-1 for Met-Ala-Ser (pH 7.5, 30°C) [Yang 2001]; 0.0517 s-1 for Met-Ala-Ser (pH 7.4, MetAP2) [Wang 2003]; 0.0683 s-1 for Met-Gly-Ala-Gln-Phe-Ser-Lys-Thr (pH 7.4, MetAP2) [Wang 2003]; for L-Met-PSI[C(O)S]Gly-L-Phe (wild-type, pH 7.0, 22°C) [Li 2004a]; 0.97 s-1 for L-Met-PSI[C(O)S]Gly-L-Phe (N-terminally truncated mutant, lacking 66 amino acids, pH 7.0, 22°C) [Li 2004a]; 6.47 s-1 for L-Met-PSI[C(O)S]Gly-L-Phe (wild-type, pH 7.0, 22°C) [Li 2004a]; 7.31 s-1 for L-Met-PSI[C(O)S]Gly-L-Phe (N-terminally truncated mutant lacking 135 amino acids, pH 7.0, 22°C) [Li 2004a]; 16.61 s-1 for L-Met-PSI[C(O)S]Gly-L-Phe (N-terminally truncated mutant, lacking 66 amino acids, pH 7.0, 22°C) [Li 2004a]; 0.11 s-1 for L-Met-L-Pro-4-nitroanilide (wild-type, pH 7.5, 22°C) [Addlagatta 2005a]; 0.425 s-1 for L-Met-L-Pro-4-nitroanilide (truncated mutant lacking N-terminal 89 amino acids, pH 7.5, 22°C) [Addlagatta 2005a]; 0.0065 s-1 for Met-Pro-p-nitroanilide (in 40 mM HEPES, pH 8.0, and 100 mM NaCl, at 23°C) [Hu 2007b]; 0.0033 s-1 for L-methionine 4-nitroanilide (mutant F309M, pH not specified in the publication, temperature not specified in the publication) [Arya 2015]; 0.0483 s-1 for L-methionine 4-nitroanilide (wild-type, pH not specified in the publication, temperature not specified in the publication) [Arya 2015]
kcat/KM in Homo sapiens: 0.007 mM-1 s-1 for MVKIEIY (pH 7.4, temperature not specified in the publication) [Xiao 2010]; 0.013 mM-1 s-1 for MVNPTVY (pH 7.4, temperature not specified in the publication) [Xiao 2010]; 0.015 mM-1 s-1 for MVLSPAY (pH 7.4, temperature not specified in the publication) [Xiao 2010]; 0.028 mM-1 s-1 for MVGVKPY (pH 7.4, temperature not specified in the publication) [Xiao 2010]; 0.029 mM-1 s-1 for MTEIEIY (pH 7.4, temperature not specified in the publication) [Xiao 2010]; 0.064 mM-1 s-1 for MVHQVLY (pH 7.4, temperature not specified in the publication) [Xiao 2010]; 0.13 mM-1 s-1 for MVAAAAY (pH 7.4, temperature not specified in the publication) [Xiao 2010]; 0.16 mM-1 s-1 for MPEIEIY (pH 7.4, temperature not specified in the publication) [Xiao 2010]; 0.18 mM-1 s-1 for MGEIEIY (pH 7.4, temperature not specified in the publication) [Xiao 2010]; 1.3 mM-1 s-1 for MAPIEIY (pH 7.4, temperature not specified in the publication) [Xiao 2010]; 1.7 mM-1 s-1 for MAEIEIY (pH 7.4, temperature not specified in the publication) [Xiao 2010]; 3.58 mM-1 s-1 for MAHIEIY (pH 7.4, temperature not specified in the publication) [Xiao 2010]; 5.3 mM-1 s-1 for MAEWEIY (pH 7.4, temperature not specified in the publication) [Xiao 2010]; 6.6 mM-1 s-1 for MARIEIY (pH 7.4, temperature not specified in the publication) [Xiao 2010]; 9.6 mM-1 s-1 for MAWIEIY (pH 7.4, temperature not specified in the publication) [Xiao 2010]; 10 mM-1 s-1 for MAGAIHY (pH 7.4, temperature not specified in the publication) [Xiao 2010]; 41 mM-1 s-1 for MAHAIHY (pH 7.4, temperature not specified in the publication) [Xiao 2010]; 10 mM-1 s-1 for L-methionine 4-nitroanilide (mutant F309M, pH not specified in the publication, temperature not specified in the publication) [Arya 2015]; 128 mM-1 s-1 for L-methionine 4-nitroanilide (wild-type, pH not specified in the publication, temperature not specified in the publication) [Arya 2015]
Specific activity in Homo sapiens: 1.3 µmol/min/mg (substrate L-Nle-L-Ala-L-Ser, N-terminally truncated mutant lacking 135 amino acids, pH 7.0, 22°C) [Li 2004a]; 7.3 µmol/min/mg (substrate L-Thr-PSI[C(O)S]Gly-L-Phe, wild-type, pH 7.0, 22°C) [Li 2004a]; 8.8 µmol/min/mg (substrate L-Thr-PSI[C(O)S]Gly-L-Phe, N-terminally truncated mutant lacking 135 amino acids, pH 7.0, 22°C) [Li 2004a]; 9.4 µmol/min/mg (substrate L-Ala-PSI[C(O)S]Gly-L-Phe, N-terminally truncated mutant lacking 135 amino acids, pH 7.0, 22°C) [Li 2004a]; 12.1 µmol/min/mg (substrate L-Thr-PSI[C(O)S]Gly-L-Phe, N-terminally truncated mutant, lacking 66 amino acids, pH 7.0, 22°C) [Li 2004a]; 18.4 µmol/min/mg (substrate L-Met-PSI[C(O)S]Gly-L-Phe, N-terminally truncated mutant lacking 135 amino acids, pH 7.0, 22°C) [Li 2004a]; 22 µmol/min/mg (substrate L-Phe-L-Ala-L-Ser-L-Trp, N-terminally truncated mutant, lacking 66 amino acids, pH 7.0, 22°C) [Li 2004a]; 23 µmol/min/mg (substrate L-Leu-L-Ala-L-Ser-L-Trp, N-terminally truncated mutant, lacking 66 amino acids, pH 7.0, 22°C) [Li 2004a]; 30 µmol/min/mg (substrate L-Leu-L-Ala-L-Ser-L-Trp, wild-type, pH 7.0, 22°C) [Li 2004a]; 30 µmol/min/mg (substrate L-Phe-L-Ala-L-Ser-L-Trp, wild-type, pH 7.0, 22°C) [Li 2004a]; 42.7 µmol/min/mg (substrate L-Met-PSI[C(O)S]Gly-L-Phe, wild-type, pH 7.0, 22°C) [Li 2004a]; 100 µmol/min/mg (substrate L-Met-L-Ala-L-Ser, N-terminally truncated mutant, lacking 66 amino acids, pH 7.0, 22°C) [Li 2004a]; 141 µmol/min/mg (substrate L-Nle-L-Ala-L-Ser, N-terminally truncated mutant, lacking 66 amino acids, pH 7.0, 22°C) [Li 2004a]; 142 µmol/min/mg (substrate L-Met-L-Ala-L-Ser, wild-type, pH 7.0, 22°C) [Li 2004a]; 146 µmol/min/mg (substrate L-Met-PSI[C(O)S]Gly-L-Phe, N-terminally truncated mutant, lacking 66 amino acids, pH 7.0, 22°C) [Li 2004a]; 183 µmol/min/mg (substrate L-Nle-L-Ala-L-Ser, wild-type, pH 7.0, 22°C) [Li 2004a]; 201 µmol/min/mg (substrate L-Met-L-Ala-L-Ser-L-Trp, N-terminally truncated mutant, lacking 66 amino acids, pH 7.0, 22°C) [Li 2004a]; 396 µmol/min/mg (substrate L-Met-L-Ala-L-Ser-L-Trp, wild-type, pH 7.0, 22°C) [Li 2004a]; 8.3 µmol/min/mg [Alvarado 2009]; 1.4 µmol/min/mg (substrate MVKQIESK , oxidized enzyme, pH 7.2, 25°C) [Chiu 2014]; 2.8 µmol/min/mg (substrate MVNPTVFF, oxidized enzyme, pH 7.2, 25°C) [Chiu 2014]; 3.1 µmol/min/mg (substrate MVNPTVFF, reduced enzyme, pH 7.2, 25°C) [Chiu 2014]; 3.4 µmol/min/mg (substrate MGNLKSVA, oxidized enzyme, pH 7.2, 25°C) [Chiu 2014]; 4.7 µmol/min/mg (substrate MVKQIESK , reduced enzyme, pH 7.2, 25°C) [Chiu 2014]
Specific activity in Homo sapiens: 7.8 µmol/min/mg (substrate MGNLKSVA, reduced enzyme, pH 7.2, 25°C) [Chiu 2014]; 15 µmol/min/mg (substrate MGKVKVGV, oxidized enzyme, pH 7.2, 25°C) [Chiu 2014]; 18 µmol/min/mg (substrate MGKVKVGV, reduced enzyme, pH 7.2, 25°C) [Chiu 2014]
Function in Homo sapiens: physiological function (MetAP2 is a bifunctional protein that plays a critical role in the regulation of post-translational processing and protein synthesis) [Selvakumar 2009]; physiological function (inhibition of the enzymatic activity of isoform MetAP2 inhibitor fumagillin or siRNA mediated down-regulation of the protein level of MetAP2 both lead to strong signals of unprocessed 14-3-3gamma protein with intact initiator methionine in the immunoblot) [Zhang 2013]; physiological function (N-terminally acetylated terminal Met residues followed by a small residue cannot be removed by MetAPs. Yeast Naa50-mediated N-terminal acetylation may act to retain the N-terminal Met residue of proteins otherwise susceptible to MetAP) [Van Damme 2015]
Expression in Homo sapiens: down-regulated (the 3,5-bis(benzylidene)-4-piperidone derivative 2-(3-[3,5-bis[4-nitrobenzylidene]-4-oxopiperidin-1-yl]-3-oxopropylsulfanyl) ethanesulfonic acid, or NC2213, downregulates the enzyme in HT-29 cells) [Selvakumar 2009]; expressed preferentially in cord blood CD34+ cells [Ma 2011]
Localisation in Homo sapiens: mitochondrion [Hu 2007b]
Source tissue in Homo sapiens: endothelial cell (neonatal dermal microvascular) [Wang 2003]; carcinoma cell [Selvakumar 2004a]; colon (colon cancer cell) [Selvakumar 2004a]; HT-29 cell (colon cancer cell line, expression of enzyme is inversely correlated to cell density) [Selvakumar 2004a]; colorectal adenocarcinoma cell [Selvakumar 2004b]; CHP-134 cell (cell line derived from a patient with high-risk neuroblastoma) [Morowitz 2005]; B-cell lymphoma cell [Cooper 2006]; germinal center [Cooper 2006, Priest 2009]; lymphoma cell (non-Hodgkin's lymphoma cell lines) [Cooper 2006]; SR cell [Cooper 2006]; brain [Leszczyniecka 2006]; carcinoma cell (overexpression in colon cancer cell) [Leszczyniecka 2006]; colon (overexpression in colon cancer cell) [Leszczyniecka 2006]; colonic cancer cell [Leszczyniecka 2006, Tucker 2008]; HCT-116 cell [Leszczyniecka 2006, Tucker 2008]; HCT-116 cell (and HT-29 cell, highest expression levels found) [Leszczyniecka 2006]; HT-29 cell (and HCT-116 cell, highest expression levels found) [Leszczyniecka 2006]; bile duct epithelium [Sawanyawisuth 2007]; cholangiocarcinoma cell [Sawanyawisuth 2007]; lung [Kass 2007]; breast carcinoma cell [Tucker 2008]; Calu-6 cell [Tucker 2008]; DLD-1 cell [Tucker 2008]; HCT-15 cell [Tucker 2008]; HT-1080 cell [Tucker 2008, Warder 2008]; LoVo cell [Tucker 2008]; lung adenocarcinoma cell [Tucker 2008]; NCI-H1299 cell [Tucker 2008, Zhang 2013]; NCI-H460 cell [Tucker 2008]; ovary cancer cell [Tucker 2008]; PC-3 cell [Tucker 2008]; prostate cancer cell [Tucker 2008]; SW-620 cell [Tucker 2008]; B-lymphocyte [Priest 2009]; spleen [Priest 2009]; tonsil [Priest 2009]; K-562 cell [Warder 2008]; umbilical vein endothelial cell [Arico-Muendel 2009]; colonic cancer cell (MetAP2 is overexpressed in human colon cancer) [Selvakumar 2009]; HT-29 cell [Selvakumar 2009]; umbilical cord blood [Ma 2011]; HUVEC cell [Zhang 2013]
Post-translational modification in Homo sapiens: isoform MetAP2 is post-translationally regulated by an allosteric disulfide bond, which controls substrate specificity and catalytic efficiency. Isoform MetAP2 contains a single Cys228-Cys448 disulfide bond that has an -RH-staple configuration and links two beta-loop structures, which are hallmarks of allosteric disulfide bonds. The disulfide bond exists in oxidized and reduced states in the recombinant enzyme. The disulfide has a standard redox potential of -261 mV and is efficiently reduced by the protein reductant, thioredoxin, with a rate constant of 16180 per M and s. The MetAP2 disulfide bond also exists in oxidized and reduced states in glioblastoma tumor cells, and stressing the cells by oxygen or glucose deprivation results in more oxidized enzyme. Oxidized and reduced isoforms have different catalytic efficiencies for hydrolysis of MetAP2 peptide substrates [Chiu 2014]
Variants in Homo sapiens: the 107 N-terminal residues of MetAP2 are not required for either the peptidolytic activity of the enzyme or its stability. The N-terminally truncated enzyme and the full-length enzyme yield essentially identical kinetic behavior and physical properties [Yang 2001]; truncated mutant lacking N-terminal 66 amino acids, 2.5fold increase in kcat value. Truncated mutant lacking N-terminal 135 amino acids, 4fold increase in KM-value [Li 2004a]; truncated MetAP1 lacking N-terminal 89 amino acids, 2.5fold increase in KM-value [Addlagatta 2005a]; C202A (hydrolysis of Met-PSI[C(O)S]Gly-Phe similar to wild-type, relaxed specificity) [Li 2004b]; F197A (no hydrolysis of Met-PSI[C(O)S]Gly-Phe) [Li 2004b]; F308A (increase of kcat- and of KM-value for Met-PSI[C(O)S]Gly-Phe) [Li 2004b]; H211A (reduction of kcat- and of KM-value for Met-PSI[C(O)S]Gly-Phe) [Li 2004b]; P191A (hydrolysis of Met-Ala-Ser similar to wild-type) [Li 2004b]; W352A (increase of kcat- and of KM-value for Met-PSI[C(O)S]Gly-Phe) [Li 2004b]; Y194A (no hydrolysis of Met-PSI[C(O)S]Gly-Phe) [Li 2004b]; A362T (type II enzyme, mutation results in resistance to ovalicin, TNP-470 and fumagillin when expressed in yeast) [Brdlik 2004]; H382Y (type II enzyme, mutation results in resistance to ovalicin, TNP-470 and fumagillin when expressed in yeast) [Brdlik 2004]; T334A (type I enzyme, mutation renders the resistant wild-type enzyme sensitive to ovalicin) [Brdlik 2004]; Y444C (type II enzyme, mutation results in resistance to TNP-470, but not to fumagillin when expressed in yeast) [Brdlik 2004]; H231N (enzymatically inactive) [Tucker 2008]; H382Y (the single site mutation in the S1 subsite of human MetAP2b results in inhibitor resistance) [Alvarado 2009]; Y444C (the single site mutation in the S1 subsite of human MetAP2b results in inhibitor resistance) [Alvarado 2009]; F309M (about 10% of wild-type activity) [Arya 2015]
Subunits in Homo sapiens: x * 44199, MALDI-TOF, x * 44207, calculated [Li 2004a]; N-terminal region contains 3 distinct PxxP motifs that may participate in binding to the ribosome [Addlagatta 2005a]; x * 50000, SDS-PAGE [Leszczyniecka 2006]; sequence comparisons, overview [Alvarado 2009]
Molecular weight in Homo sapiens: two-cobalt-dependent MetAP families, presently composed of the prokaryote and yeast sequence (and represented by the Escherichia coli structure) (type I), and by human MetAP, the yeast open reading frame, and the partial prokaryotic sequence (type II) [Arfin 1995]; 52830 Da (calculation from nucleotide sequence) [Arfin 1995]; 52790 Da (MALDI-MS) [Yang 2001]; 54700 Da (analytical ultracentrifugation) [Yang 2001]; 44199 Da (x * 44199, MALDI-TOF, x * 44207, calculated) [Li 2004a]; 44207 Da (x * 44199, MALDI-TOF, x * 44207, calculated) [Li 2004a]; 50000 Da (SDS-PAGE) [Leszczyniecka 2006]
pH optimum in Homo sapiens: 8 [Hu 2007b]; 7.5 [Alvarado 2009]
Temperature optimum in Homo sapiens: 37 °C (assay at) [Alvarado 2009]
Stability in Homo sapiens: recombinant full-lenth enzyme is not stable during purification and storage at 4°C, and a smaller but active protein appears that corresponds to N-terminally truncated protein lacking amino acids 1-66 [Li 2004a]
Storage in Homo sapiens: 4°C, MetAP2 is stable for several months [Yang 2001]
Crystal structure in Homo sapiens: 1.8 resolution crystal structure of free enzyme and enzyme complexed with fumagillin. Crystals are grown in 1 to 2 weeks at 4°C from sitting drops, with a protein concentration of 12 mg/ml [Liu 1998]; truncated MetAP1 lacking N-terminal 89 amino acids [Addlagatta 2005a]; sitting drop vapour diffusion method, in complex with L-methionine and D-methionine at 1.9 and 2.0 A resolution, respectively [Nonato 2006]; complexed with inhibitor, sitting drop vapour diffusion method with 15-20% tert-butyl alcohol containing 0.4-0.1 M aqueous sodium citrate at pH 5.5 [Marino 2007]; MetAP1 in complex with ovalicin, hanging drop vapour diffusion method, with 4%-6% PEG 10000 or 12%-16% PEG monomethyl ether 2000, in 100 mM HEPES at pH 5.4-6.2 [Addlagatta 2006]; crystal structure of N-terminally truncated MetAP1 in complex with inhibitor 4-[4-(4-methoxyphenyl)piperazin-1-yl]-2-(pyridin-2-yl)quinazoline and Co(II) [Zhang 2013]; N-terminally truncated isoform AP1 in complex with inhibitor 5-chloro-2-(5-chloropyridin-2-yl)-6-methyl-N-((R)-2-phenyl-2-(4-phenylbutylamino)ethyl)pyrimidin-4-amine. Both pyridine nitrogen N1 and pyrimidine nitrogen N1 are bound to Co3, displaying a near-perfect octahedral coordination which is completed by the nitrogen atom from the side chain of His212 and three water molecules [Zhang 2013]
Cloning in Homo sapiens: full-length and truncated forms of hMetAP2 [Yang 2001]; expressed in Sf21 insect cells [Leszczyniecka 2006]; expressed in Escherichia coli [Hu 2006a, Altmeyer 2010]; expressed in Saccharomyces cerevisiae strain S228C (ATCC 201388) [Upadhya 2006]; expressed in Escherichia coli BL21(DE3) cells [Hu 2007b]; expressed in NIH-3T3 cells and NL20 cell line [Tucker 2008]; expressed in HeLa cells [Hu 2006b]; expressed with a baculovirus expression system [Priest 2009]; adenoviral transfer of c-Myc increaseds the expression of MetAP2 in human umbilical vein endothelial cells and reveals that cellular proliferation may involve a cross-talk between c-Myc and MetAP2 [Selvakumar 2009]; expressed in Sf9 cells [Altmeyer 2010]; commercial preparation [Hou 2011]
Purification in Homo sapiens: recombinant enzyme [Yang 2001]; glutathione agarose chromatography [Leszczyniecka 2006]; Ni-NTA Superflow resin chromatography [Hu 2007b]; Mono Q column chromatography and Q-Sepharose column chromatography [Warder 2008]; commercial preparation [Hou 2011]
Application in Homo sapiens: medicine (MetAP2 is a molecular target for antiangiogenesis and anticancer therapy) [Wang 2003]; medicine (in colon cancer cell line HT-29, expression of enzyme is inversely correlated to cell density) [Selvakumar 2004a]; medicine (enzyme MetAP2 activity is elevated in all human colorectal adenocarcinomas examined compared with normal tissue. Immunohistochemistry shows moderate to strong cytoplasmic positivity for enzyme with increased intensity in the invasive tumor component) [Selvakumar 2004b]; medicine (inhibitor A357300 in combination with cyclophosphamide sustains tumor regression and inhibits establishment and growth rate of hematogenous metastatic deposits following tail vein inocculation in CHP-134 neuroblastoma cells) [Morowitz 2005]; medicine (inhibitor PPI-2458 potently inhibits growth of several non-Hodgkin's lymphoma cell lines in a manner correlating with enzyme inhibition) [Cooper 2006]; medicine (enzyme expression is increased in 8 out of 12 tumor samples. Reduction of enzyme level by MAP1D shRNa does not result in any difference of proliferation, cell survival, or cell numbers, but cells exhibit a dramatically reduced potential to form colonies in soft agar) [Leszczyniecka 2006]; medicine (enzyme inhibitor PPI-2458 inhibits proliferation of human fibroblast-like synviocytes derived from patients with rheumatoid arthritis with a growth inhibitory concentration of 0.04 nM. Growth inhibition is linked to enzyme inhibition) [Bernier 2004]

References:
[Arfin 1995] Arfin, S.M.; Kendall, R.L.; Hall, L.; Weaver, L.H.; Stewart, A.E.; Matthews, B.W.; Bradshaw, R.A. Eukaryotic methionyl aminopeptidases: two classes of cobalt-dependent enzymes (1995), Proc. Natl. Acad. Sci. USA, 92, 7714-7718.
[Yang 2001] Yang, G.; Kirkpatrick, R.B.; Ho, T.; Zhang, G.F.; Liang, P.H.; Johanson, K.O.; Casper, D.J.; Doyle, M.L.; Marino, J.P., Jr.; Thompson, S.K.; Chen, W.; Tew, D.G.; Meek, T.D. Steady-State Kinetic Characterization of Substrates and Metal-Ion Specificities of the Full-Length and N-Terminally Truncated Recombinant Human Methionine Aminopeptidases (Type 2) (2001), Biochemistry, 40, 10645-10654.
[Liu 1998] Liu, S.; Widom, J.; Kemp, C.W.; Crews, C.M.; Clardy, J. Structure of human methionine aminopeptidase-2 complexed with fumagillin (1998), Science, 282, 1324-1327.
[Wang 2003] Wang, J.; Sheppard, G.S.; Lou, P.; Kawai, M.; Park, C.; Egan, D.A.; Schneider, A.; Bouska, J.; Lesniewski, R.; Henkin, J. Physiologically relevant metal cofactor for methionine aminopeptidase-2 is manganese (2003), Biochemistry, 42, 5035-5042.
[Selvakumar 2004a] Selvakumar, P.; Lakshmikuttyamma, A.; Lawman, Z.; Bonham, K.; Dimmock, J.R.; Sharma, R.K. Expression of methionine aminopeptidase 2,N-myristoyltransferase, and N-myristoyltransferase inhibitor protein 71 in HT29 (2004), Biochem. Biophys. Res. Commun., 322, 1012-1017.
[Li 2004a] Li, J.Y.; Chen, L.L.; Cui, Y.M.; Luo, Q.L.; Gu, M.; Nan, F.J.; Ye, Q.Z. Characterization of full length and truncated type I human methionine aminopeptidases expressed from Escherichia coli (2004), Biochemistry, 43, 7892-7898.
[Addlagatta 2005a] Addlagatta, A.; Hu, X.; Liu, J.O.; Matthews, B.W. Structural basis for the functional differences between type I and type II human methionine aminopeptidases (2005), Biochemistry, 44, 14741-14749.
[Selvakumar 2004b] Selvakumar, P.; Lakshmikuttyamma, A.; Kanthan, R.; Kanthan, S.C.; Dimmock, J.R.; Sharma, R.K. High expression of methionine aminopeptidase 2 in human colorectal adenocarcinomas (2004), Clin. Cancer Res., 10, 2771-2775.
[Morowitz 2005] Morowitz, M.J.; Barr, R.; Wang, Q.; King, R.; Rhodin, N.; Pawel, B.; Zhao, H.; Erickson, S.A.; Sheppard, G.S.; Wang, J.; Maris, J.M.; Shusterman, S. Methionine aminopeptidase 2 inhibition is an effective treatment strategy for neuroblastoma in preclinical models (2005), Clin. Cancer Res., 11, 2680-2685.
[Cooper 2006] Cooper, A.C.; Karp, R.M.; Clark, E.J.; Taghizadeh, N.R.; Hoyt, J.G.; Labenski, M.T.; Murray, M.J.; Hannig, G.; Westlin, W.F.; Thompson, C.D. A novel methionine aminopeptidase-2 inhibitor, PPI-2458, inhibits non-Hodgkin's lymphoma cell proliferation in vitro and in vivo (2006), Clin. Cancer Res., 12, 2583-2590.
[Li 2004b] Li, J.Y.; Cui, Y.M.; Chen, L.L.; Gu, M.; Li, J.; Nan, F.J.; Ye, Q.Z. Mutations at the S1 sites of methionine aminopeptidases from Escherichia coli and Homo sapiens reveal the residues critical for substrate specificity (2004), J. Biol. Chem., 279, 21128-21134.
[Brdlik 2004] Brdlik, C.M.; Crews, C.M. A single amino acid residue defines the difference in ovalicin sensitivity between type I and II methionine aminopeptidases (2004), J. Biol. Chem., 279, 9475-9480.
[Leszczyniecka 2006] Leszczyniecka, M.; Bhatia, U.; Cueto, M.; Nirmala, N.R.; Towbin, H.; Vattay, A.; Wang, B.; Zabludoff, S.; Phillips, P.E. MAP1D, a novel methionine aminopeptidase family member is overexpressed in colon cancer (2006), Oncogene, 25, 3471-3478.
[Bernier 2004] Bernier, S.G.; Lazarus, D.D.; Clark, E.; Doyle, B.; Labenski, M.T.; Thompson, C.D.; Westlin, W.F.; Hannig, G. A methionine aminopeptidase-2 inhibitor, PPI-2458, for the treatment of rheumatoid arthritis (2004), Proc. Natl. Acad. Sci. USA, 101, 10768-10773.
[Sawanyawisuth 2007] Sawanyawisuth, K.; Wongkham, C.; Pairojkul, C.; Saeseow, O.T.; Riggins, G.J.; Araki, N.; Wongkham, S. Methionine aminopeptidase 2 over-expressed in cholangiocarcinoma: potential for drug target (2007), Acta Oncol., 46, 378-385.
[Kass 2007] Kass, D.; Bridges, R.S.; Borczuk, A.; Greenberg, S. Methionine aminopeptidase-2 as a selective target of myofibroblasts in pulmonary fibrosis (2007), Am. J. Respir. Cell Mol. Biol., 37, 193-201.
[Hu 2006a] Hu, X.; Addlagatta, A.; Matthews, B.W.; Liu, J.O. Identification of pyridinylpyrimidines as inhibitors of human methionine aminopeptidases (2006), Angew. Chem., 45, 3772-3775.
[Upadhya 2006] Upadhya, R.; Zhang, H.S.; Weiss, L.M. System for expression of microsporidian methionine amino peptidase type 2 (MetAP2) in the yeast Saccharomyces cerevisiae (2006), Antimicrob. Agents Chemother., 50, 3389-3395.
[Hu 2007b] Hu, X.V.; Chen, X.; Han, K.C.; Mildvan, A.S.; Liu, J.O. Kinetic and mutational studies of the number of interacting divalent cations required by bacterial and human methionine aminopeptidases (2007), Biochemistry, 46, 12833-12843.
[Nonato 2006] Nonato, M.C.; Widom, J.; Clardy, J. Human methionine aminopeptidase type 2 in complex with L- and D-methionine (2006), Bioorg. Med. Chem. Lett., 16, 2580-2583.
[Marino 2007] Marino, J.P.; Fisher, P.W.; Hofmann, G.A.; Kirkpatrick, R.B.; Janson, C.A.; Johnson, R.K.; Ma, C.; Mattern, M.; Meek, T.D.; Ryan, M.D.; Schulz, C.; Smith, W.W.; Tew, D.G.; Tomazek, T.A.; Veber, D.F.; Xiong, W.C.; Yamamoto, Y.; Yamashita, K.; Yang, G.; Thompson, S.K. Highly potent inhibitors of methionine aminopeptidase-2 based on a 1,2,4-triazole pharmacophore (2007), J. Med. Chem., 50, 3777-3785.
[Tucker 2008] Tucker, L.A.; Zhang, Q.; Sheppard, G.S.; Lou, P.; Jiang, F.; McKeegan, E.; Lesniewski, R.; Davidsen, S.K.; Bell, R.L.; Wang, J. Ectopic expression of methionine aminopeptidase-2 causes cell transformation and stimulates proliferation (2008), Oncogene, 2008, 1-10.
[Hu 2006b] Hu, X.; Addlagatta, A.; Lu, J.; Matthews, B.W.; Liu, J.O. Elucidation of the function of type 1 human methionine aminopeptidase during cell cycle progression (2006), Proc. Natl. Acad. Sci. USA, 103, 18148-18153.
[Addlagatta 2006] Addlagatta, A.; Matthews, B.W. Structure of the angiogenesis inhibitor ovalicin bound to its noncognate target, human type 1 methionine aminopeptidase (2006), Protein Sci., 15, 1842-1848.
[Priest 2009] Priest, R.C.; Spaull, J.; Buckton, J.; Grimley, R.L.; Sims, M.; Binks, M.; Malhotra, R. Immunomodulatory activity of a methionine aminopeptidase-2 inhibitor on B cell differentiation (2009), Clin. Exp. Immunol., 155, 514-522.
[Warder 2008] Warder, S.E.; Tucker, L.A.; McLoughlin, S.M.; Strelitzer, T.J.; Meuth, J.L.; Zhang, Q.; Sheppard, G.S.; Richardson, P.L.; Lesniewski, R.; Davidsen, S.K.; Bell, R.L.; Rogers, J.C.; Wang, J. Discovery, identification, and characterization of candidate pharmacodynamic markers of methionine aminopeptidase-2 inhibition (2008), J. Proteome Res., 7, 4807-4820.
[Arico-Muendel 2009] Arico-Muendel, C.C.; Benjamin, D.R.; Caiazzo, T.M.; Centrella, P.A.; Contonio, B.D.; Cook, C.M.; Doyle, E.G.; Hannig, G.; Labenski, M.T.; Searle, L.L.; Lind, K.; Morgan, B.A.; Olson, G.; Paradise, C.L.; Self, C.; Skinner, S.R.; Sluboski, B.; Svendsen, J.L.; Thompson, C.D.; Westlin, W.; White, K.F. Carbamate analogues of fumagillin as potent, targeted inhibitors of methionine aminopeptidase-2 (2009), J. Med. Chem., 52, 8047-8056.
[Alvarado 2009] Alvarado, J.J.; Nemkal, A.; Sauder, J.M.; Russell, M.; Akiyoshi, D.E.; Shi, W.; Almo, S.C.; Weiss, L.M. Structure of a microsporidian methionine aminopeptidase type 2 complexed with fumagillin and TNP-470 (2009), Mol. Biochem. Parasitol., 168, 158-167.
[Selvakumar 2009] Selvakumar, P.; Lakshmikuttyamma, A.; Das, U.; Pati, H.N.; Dimmock, J.R.; Sharma, R.K. NC2213: a novel methionine aminopeptidase 2 inhibitor in human colon cancer HT29 cells (2009), Mol. Cancer, 8, 65.
[Xiao 2010] Xiao, Q.; Zhang, F.; Nacev, B.A.; Liu, J.O.; Pei, D. Protein N-terminal processing: substrate specificity of Escherichia coli and human methionine aminopeptidases (2010), Biochemistry, 49, 5588-5599.
[Altmeyer 2010] Altmeyer, M.A.; Marschner, A.; Schiffmann, R.; Klein, C.D. Subtype-selectivity of metal-dependent methionine aminopeptidase inhibitors (2010), Bioorg. Med. Chem. Lett., 20, 4038-4044.
[Hou 2011] Hou, Y.P.; Sun, J.; Pang, Z.H.; Lv, P.C.; Li, D.D.; Yan, L.; Zhang, H.J.; Zheng, E.X.; Zhao, J.; Zhu, H.L. Synthesis and antitumor activity of 1,2,4-triazoles having 1,4-benzodioxan fragment as a novel class of potent methionine aminopeptidase type II inhibitors (2011), Bioorg. Med. Chem., 19, 5948-5954.
[Ma 2011] Ma, A.C.; Fung, T.K.; Lin, R.H.; Chung, M.I.; Yang, D.; Ekker, S.C.; Leung, A.Y. Methionine aminopeptidase 2 is required for hematopoietic stem cell initiation and proliferation (2011), Blood, 118, 5448-5457.
[Chiu 2014] Chiu, J.; Wong, J.W.; Hogg, P.J. Redox regulation of methionine aminopeptidase 2 activity (2014), J. Biol. Chem., 289, 15035-15043.
[Zhang 2013] Zhang, F.; Bhat, S.; Gabelli, S.B.; Chen, X.; Miller, M.S.; Nacev, B.A.; Cheng, Y.L.; Meyers, D.J.; Tenney, K.; Shim, J.S.; Crews, P.; Amzel, L.M.; Ma, D.; Liu, J.O. Pyridinylquinazolines selectively inhibit human methionine aminopeptidase-1 in cells (2013), J. Med. Chem., 56, 3996-4016.
[Arya 2015] Arya, T.; Reddi, R.; Kishor, C.; Ganji, R.J.; Bhukya, S.; Gumpena, R.; McGowan, S.; Drag, M.; Addlagatta, A. Identification of the molecular basis of inhibitor selectivity between the human and streptococcal type I methionine aminopeptidases (2015), J. Med. Chem., 58, 2350-2357 .
[Van Damme 2015] Van Damme, P.; Hole, K.; Gevaert, K.; Arnesen, T. N-terminal acetylome analysis reveals the specificity of Naa50 (Nat5) and suggests a kinetic competition between N-terminal acetyltransferases and methionine aminopeptidases (2015), Proteomics, 15, 2436-2446 .